Reaction: alpha-D-FucNAc4-(1->4)-beta-D-ManNAcA-(1->4)-D-GlcNAc-undecaprenyl diphosphate + dTDP + H(+) = dTDP-4-acetamido-4,6-dideoxy-alpha-D-galactose + beta-D-ManNAcA-(1->4)-alpha-D-GlcNAc-PP-Und
Mass and charge balanced.
Compounds:
- alpha-D-FucNAc4-(1->4)-beta-D-ManNAcA-(1->4)-D-GlcNAc-undecaprenyl diphosphate (MNXM1363916; chebi:61496), C79H126N3O22P2, charge -3, SMILES CC(=O)N[C@@H]1[C@H](O[C@H]2[C@H](O)[C@@H](NC(C)=O)[C@@H](OP(=O)([O-])OP(=O)([O-])OC/C=C(/C)CC/C=C(/C)CC/C=C(/C)CC/C=C(/C)CC/C=C(/C)CC/C=C(/C)CC/C=C(/C)CC/C=C(/C)CC/C=C(\C)CC/C=C(\C)CCC=C(C)C)O[C@@H]2CO)O[C@H](C(=O)[O-])[C@@H](O[C@H]2O[C@H](C)[C@H](NC(C)=O)[C@H](O)[C@H]2O)[C@@H]1O
- dTDP (MNXM152; chebi:58369), C10H13N2O11P2, charge -3, SMILES CC1=CN([C@H]2C[C@H](O)[C@@H](COP(=O)([O-])OP(=O)([O-])[O-])O2)C(=O)NC1=O
- H(+) (MNXM1; mnx:PROTON), H, charge 1, SMILES [H+]
- dTDP-4-acetamido-4,6-dideoxy-alpha-D-galactose (MNXM1364469; chebi:68493), C18H27N3O15P2, charge -2, SMILES CC(=O)N[C@@H]1[C@H](O)[C@@H](O)[C@@H](OP(=O)([O-])OP(=O)([O-])OC[C@H]2O[C@@H](N3C=C(C)C(=O)NC3=O)C[C@@H]2O)O[C@@H]1C
- beta-D-ManNAcA-(1->4)-alpha-D-GlcNAc-PP-Und (MNXM1371447; metacycM:C55-PP-GLCNAC-MANNACA), C71H113N2O18P2, charge -3, SMILES CC(=O)N[C@@H]1[C@H](O[C@H]2[C@H](O)[C@@H](NC(C)=O)[C@@H](OP(=O)([O-])OP(=O)([O-])OC/C=C(/C)CC/C=C(/C)CC/C=C(/C)CC/C=C(/C)CC/C=C(/C)CC/C=C(/C)CC/C=C(/C)CC/C=C(/C)CC/C=C(/C)CC/C=C(/C)CCC=C(C)C)O[C@@H]2CO)O[C@H](C(=O)[O-])[C@@H](O)[C@@H]1O

The same reaction in each source database:
- MetaCyc: dTDP-4-acetamido-alpha-D-fucose + beta-D-ManNAcA-(1->4)-alpha-D-GlcNAc-PP-Und => H+ + alpha-D-Fuc4NAc-(1->4)-beta-D-ManNAcA-(1->4)-GlcNAc-PP-Und + dTDP
- ModelSEED: dTDP-4-acetamido-4,6-dideoxy-D-galactose + Undecaprenyl-diphospho-N-acetylglucosamine-N-acetylmannosaminuronate = dTDP + Undecaprenyl-diphospho N-acetylglucosamine-N-acetylmannosaminuronate-N-acetamido-4,6-dideoxy-D-galactose

Names: FUC4NACTRANS-RXN.c; dTDP-N-4-acetamido-4,6-dideoxy-D-galactose transferase; TDP-N-acetylfucosamine:lipid II N-acetylfucosaminyltransferase
EC numbers: 2.4.1.-; 2.4.1.325 (TDP-N-acetylfucosamine:lipid II N-acetylfucosaminyltransferase)
Source identifiers: MetaCyc FUC4NACTRANS-RXN, ModelSEED rxn08023
MetaNetX MNXR152716
